Carvol (cpd01220) in ModelSEED biochemistry

formula C10H14O, charge 0, mass 150.0; SMILES C=C(C)[C@@H]1CC=C(C)C(=O)C1; InChIKey ULDHMXUKGWMISQ-SECBINFHSA-N

Synonyms: (-)-(4R)-carvone; (-)-(R)-carvone; (-)-Carvone; (-)-carvone; (-)-p-mentha-6,8-dien-2-one; (4R)-carvone; (4R)-Carvone; (4R)-p-mentha-1(6),8-dien-2-one

KEGG C01767; MetaCyc CPD-1089; ChEBI 15400

Formed in:
- NADP + (-)-trans-Carveol <=> NADPH + H+ + Carvol (rxn02234, EC 1.1.1.243)
- NAD + (+)-trans-Carveol <=> NADH + H+ + Carvol (rxn04134, EC 1.1.1.275)
- (1R,4S)-Iso-dihydrocarvone => 2 H+ + Carvol (rxn04239, EC 1.3.99.25)
- (4R,6R)-cis-Carveol => 2 H+ + Carvol (rxn04240)
- (4S,6S)-cis-Carveol => 2 H+ + Carvol (rxn04241)
- 2,6-dichloroindophenol + (-)-trans-Carveol => Carvol + Reduced 2,6-Dichlorophenolindophenol (rxn25543)
- (1R,4R)-Dihydrocarvone + Acceptor <=> Carvol + Donor-H2 (rxn25545, EC 1.3.99.25)
- 2,6-dichloroindophenol + (4R,6R)-cis-Carveol => Carvol + Reduced 2,6-Dichlorophenolindophenol (rxn25546)
- NAD + (-)-trans-Carveol <=> NADH + H+ + Carvol (rxn44780)
- (1R,4R)-Dihydrocarvone + Sulfur-Acceptors <=> 2 H+ + Carvol + Donor-H2 (rxn50071)
- (4R,6R)-cis-Carveol + a mycofactocinone <=> Carvol + a mycofactocinol (rxn57146)
- (-)-trans-Carveol + a mycofactocinone <=> Carvol + a mycofactocinol (rxn57304)
Consumed in:
- Carvol + AH2 <=> (1R,4R)-Dihydrocarvone + A (rxn07104, EC 1.3.99.25)